ADAM12 (ADAM metallopeptidase domain 12)
Signalling relations curated in SPIKE. Organism: Homo sapiens.

- Interacts with: ACTN2 (IP) [PMID 16713569]; SH3D19 [PMID 15280379]